Drug group: Cyproterone
KEGG drug group DG00475

Class
* Antineoplastic
* DG01591  Androgen receptor antagonist
* DG01623  Steroid-type antiandrogen

Members
* D07766  Cyproterone (INN)
* D01368  Cyproterone acetate (JAN/USAN)

Comment
* ATC code: G03HA01
